Organisms with evidence: Arabidopsis thaliana col, Escherichia coli K-12 substr. MG1655, Glycine max, Homo sapiens, Saccharomyces cerevisiae
Source: MetaCyc

Reaction steps:
1. H+ + sulfate + ATP <=> adenosine 5'-phosphosulfate + diphosphate (EC 2.7.7.4)
   enzyme: sulfate adenylyltransferase [Archaeoglobus fulgidus], encoded by sat (AF_1667); cofactors: Zn2+
   enzyme: sulfate adenylyltransferase [Arabidopsis thaliana], encoded by APS2 (At1g19920), APS1 (At3g22890); located in chloroplast
   enzyme: sulfate adenylyltransferase [Escherichia coli], encoded by cysD (b2752) + cysN (b2751); located in cytosol
   enzyme: sulfate adenylyltransferase [Homo sapiens], encoded by PAPSS1 (O43252), PAPSS2 (O95340)
   enzyme: sulfate adenylyltransferase [Saccharomyces cerevisiae], encoded by met3 (YJR010W); cofactors: Mg2+; inhibited by AMP (competitive), adenosine 5'-phosphosulfate (allosteric), hydrogen sulfide
   enzyme: sulfate adenylyltransferase, gene not recorded; cofactors: Zn2+, Co2+
   enzyme: sulfate adenylyltransferase [Arabidopsis thaliana], encoded by APS3 (At4g14680)
   enzyme: sulfate adenylyltransferase [endosymbiont of Riftia pachyptila], encoded by sat (Q54506)
   enzyme: ATP sulfurylase [Arabidopsis thaliana], encoded by APS4 (At5g43780)
   enzyme: sulfate adenylyltransferase, gene not recorded (protein sulfate adenylyltransferase large subunit + sulfate adenylyltransferase small subunit)
   enzyme: sulfate adenylyltransferase [Sinorhizobium meliloti], encoded by cysD (R00943) + cysN (R01111)
   enzyme: sulfate adenylyltransferase [Allochromatium vinosum], encoded by sat (Alvin_1118), cysD (D3RNJ5), cysN (D3RNJ6)
2. adenosine 5'-phosphosulfate + ATP => H+ + 3'-phosphoadenylyl-sulfate + ADP (EC 2.7.1.25)
   enzyme: adenylyl-sulfate kinase [Escherichia coli], encoded by cysC (b2750); cofactors: Mg2+; inhibited by adenosine 5'-phosphosulfate (competitive), 3'-phosphoadenylyl-sulfate, MgADP (competitive), MgADP; located in cytosol
   enzyme: APS kinase [Arabidopsis thaliana], encoded by AKN2 (At4g39940); located in plastid
   enzyme: adenylyl-sulfate kinase [Homo sapiens], encoded by PAPSS1 (O43252), PAPSS2 (O95340)
   enzyme: APS kinase [Arabidopsis thaliana], encoded by AKN1 (At2g14750); activated by a thioredoxin; inhibited by ATP (uncompetitive); located in plastid
   enzyme: adenylylsulfate kinase [Saccharomyces cerevisiae], encoded by met14 (YKL001C)

Genes (14): sat, APS2, cysD, cysN, PAPSS1, APS1, PAPSS2, met3, APS3, APS4, cysC, AKN2, AKN1, met14

This is the pathway sulfate activation for sulfonation

Identifier: PWY-5340
Synonyms: sulfation pathway
Pathway class: Metabolite Activation; Sulfur Compound Metabolism
Part of: assimilatory sulfate reduction I
Expected taxonomic range: Eukaryota; Bacteria
References: PMID 6107250, 13851709, 18458837, 5484472, 8117661, 8180221, 15047699, 13575436, 2821345, 9668121

Summary:
General Background

The sulfonation of biological compounds (sulfoconjugation) is a fundamental metabolic process, in which a sulfate group is added to an oxygen moiety to form a sulfate ester bond. The sulfonation of biomolecules occurs widely and results in a dramatic change in the physicochemical property of the sulfonated compounds [Huxtable86]. Sulfonated macromolecules such as a glycosaminoglycan, heparin or a glucosinolate are involved in many important processes, such as cell adhesion, hemostasis, the viscoelastic properties of connective tissue, and plant defense mechanisms. The sulfonation of tyrosine residues has been established as a post-translational modification for many secretory and membrane proteins (see protein-tyrosine sulfotransferase 1) and sulfated versions of lipids such as sphingolipids and galactoglycerolipids are found in the brain, peripheral nerves, and reproductive tissues of mammals. In addition, sulfoconjugation is important in the biotransformation of many low molecular weight compounds such as neurotransmitters and hormones, including catecholamines, iodothyronines, and steroids, and in the production of plant secondary metabolites, such as glucosinolates. Another role for sulfonation is the detoxification and removal of drugs and xenobiotics compounds [PMID 9668121].

About This Pathway

In the course of sulfonation, inorganic sulfate must be activated prior to being transferred to an acceptor molecule [PMID 13851709]. In many organisms, including plants and mammals, 3'-phosphoadenylyl-sulfate (PAPS) is used as the universal sulfonate donor for all sulfotransferase reactions [PMID 13575436, 6107250].

The activation of inorganic sulfate to form PAPS is achieved by the concerted action of two enzymes. The first step is catalyzed by EC 2.7.7.4, sulfate adenylyltransferase (also known as ATP-sulfurylase) and involves the reaction of inorganic sulfate with ATP to form adenosine 5'-phosphosulfate (APS) and inorganic pyrophosphate (PPi). This enzyme has an unfavorable equilibrium (Keq ~ 10^-7 M) in the direction of APS formation, and it has been postulated that the reaction is driven by the hydrolysis of PPi by a ubiquitous inorganic pyrophosphatase [PMID 2821345]. In Escherichia coli K-12 it was found that the enzymes couples the formation of APS to hydrolysis of GTP [PMID 8117661].

The second step is catalyzed by EC 2.7.1.25, adenylyl-sulfate kinase, and involves the reaction of APS with ATP to form PAPS and ADP.

It should be mentioned that in plants most of the APS is used for biosynthesis of L-cysteine and L-methionine via the further reduction of APS to sulfide (see sulfate reduction II (assimilatory)). In mammals, however, all of the APS is converted to PAPS and used for sulfonation.

In bacteria, fungi, yeast and plants the two enzymes are found as separate polypeptide chains. In mammals the enzymes are physically linked on a single bifunctional protein [PMID 8180221].

For an extensive list of sulfonation reactions using 3'-phosphoadenylyl-sulfate, please look at that compound's page.
